Pathway figure: Rice black‐streaked dwarf virus‐encoded P6 protein impairs OsPelota‐mediated antiviral RNA decay defense via promoting OsSCE1b ubiquitination and degradation in rice
Paper: Rice black‐streaked dwarf virus‐encoded P6 protein impairs OsPelota‐mediated antiviral RNA decay defense via promoting OsSCE1b ubiquitination and degradation in rice. Yi Xie, et al. J Integr Plant Biol. 2025 Jul 11;67(10). PMC12498072, F7

Caption: A working model for RBSDV P6 suppressing rice antiviral RNA decay defense response During RBSDV infection, the viral P6 protein promotes rice SUMO E2 conjugating enzyme OsSCE1b degradation through the ubiquitin/26S proteasome pathway, and this OsSCE1b degradation decreases significantly OsPelota SUMOylation, thereby suppressing rice antiviral RNA decay defense response to facilitate viral infection
